The Intermembrane Phospholipid Translocase (IMPL-T) Family (TC 9.A.69)

Transporter Classification Database family. Class 9: Incompletely Characterized Transport Systems; subclass 9.A: Recognized transporters of unknown biochemical mechanism.

The outer membranes of gram-negative bacteria are asymmetric bilayers in which lipopolysaccharides (LPSs) and phospholipids are localized in the outer- and inner-leaflet, respectively. This asymmetry is important for membrane integrity. In Escherichia coli, the Mla transport pathway (TC# 3.A.1.27.3) maintains this asymmetry by removing phospholipids from the outer-leaflet (Malinverni and Silhavy 2009). The MlaD component of this system is a mammalian cell entry (MCE) domain protein, and E. coli has two other MCE domain proteins of unknown function (PqiB and YebT). Nakayama and Zhang-Akiyama 2016 showed that these two proteins are components of novel transport pathways that contribute to membrane integrity. The pqiAB operon is regulated by SoxS and RpoS. The yebST operon contains pqiAB homologous genes. Nakayama and Zhang-Akiyama 2016 found a third member of the pqi operon, ymbA (pqiC). A PqiB-PqiC complex bridges the inner- and the outer-membrane, and in other bacteria, pqiBC genes are located in operons together with transporter proteins. Simultaneous deletion of the pqiABC and yebST operons in a Δmla background rendered cells more sensitive to SDS/EDTA, and the SDS/EDTA sensitivity of mla mutants was rescued by additional copies of pqiABC. The yebST operon was induced by a defect in LPS molecules. Thus, PqiABC and YebST are novel transport pathways related to the Mla transport pathway and important for membrane integrity. Nakayama and Zhang-Akiyama 2016 thus proposed that the stress-inducible pqiABC and yebST operons encode transport pathway proteins related to the Mla transport pathway. E. coli LetAB, a phospholipid transporter is involved in outer membrane integrity. LetA adopts a distinct architecture that is structurally and evolutionarily unrelated to known transporter families. LetA functions as a pump at one end of a ~225 Å long tunnel formed by its binding partner, MCE protein LetB, creating a pathway for lipid transport between the inner and outer membranes (Santarossa et al. 2025). Unexpectedly, the LetA transmembrane domains adopt a fold that is evolutionarily related to the eukaryotic tetraspanin family of membrane proteins, including TARPs and claudins. LetA has no detectable homology to known transport proteins, and defines a new class of membrane transporters. Through a combination of deep mutational scanning, molecular dynamics simulations, AlphaFold-predicted alternative states, and functional studies, Santarossa et al. 2025 presented a model for how the LetA-like family of membrane transporters may use energy from the proton-motive force to drive the transport of lipids across the bacterial cell envelope.